B3glct, Adamts9 mouse PMID:27687499
GO-CAM causal activity model. Organism: Mus musculus.

Activities:
1. activity of B3glct [mutant phenotype: PMID 27687499]
   is causally upstream of or within protein secretion [mutant phenotype: PMID 27687499]
2. activity of Adamts9 [mutant phenotype: PMID 27687499]
   is causally upstream of or within cornea development in camera-type eye [mutant phenotype: PMID 27687499]
3. activity of Adamts9 [mutant phenotype: PMID 27687499]
   is causally upstream of or within lens development in camera-type eye [mutant phenotype: PMID 27687499]
4. activity of Adamts9 [mutant phenotype: PMID 27687499]
   is causally upstream of or within camera-type eye morphogenesis [mutant phenotype: PMID 27687499]

Gene products: Adamts9, B3glct